Proto-oncogene Wnt-1 (WNT1, UniProt P04628)

Organism: Homo sapiens

Function:
Ligand for members of the frizzled family of seven transmembrane receptors (Probable). Acts in the canonical Wnt signaling pathway by promoting beta-catenin-dependent transcriptional activation (PubMed:23499309, PubMed:26902720, PubMed:28528193, PubMed:23656646). In some developmental processes, is also a ligand for the coreceptor RYK, thus triggering Wnt signaling (By similarity). Plays an essential role in the development of the embryonic brain and central nervous system (CNS) (By similarity). Has a role in osteoblast function, bone development and bone homeostasis (PubMed:23499309, PubMed:23656646).

Reactions it takes part in:
Proto-oncogene Wnt-1 + Wnt inhibitory factor 1 (WIF1) + Dickkopf-related protein 1 (DKK1) => [Proto-oncogene Wnt-1:Frizzled receptor complex]
[Proto-oncogene Wnt-1:Frizzled receptor complex] + Segment polarity protein dishevelled homolog DVL-1 (DVL1) + p + CSNK1A1+CSNK1D+CSNK2A1 => Segment polarity protein dishevelled homolog DVL-1 + Phosphate (DVL1+P)